A KEGG ortholog group

## Functional classification
* KEGG Orthology (KO) > Not Included in Pathway or Brite > Unclassified: metabolism > Enzymes with EC numbers

Name of this ortholog: N-glycosidase YbiA
KEGG ortholog K09935
Symbol: ybiA
EC: 3.2.2.-

## Genes in model organisms
* Escherichia coli K-12 MG1655: ybiA

## Cross-references
* COG: COG3236

## References
* Frelin O et al. A directed-overflow and damage-control N-glycosidase in riboflavin biosynthesis. Biochem J 466:137-45 (2015) doi:10.1042/BJ20141237
